Text mining of the figure suggests these Homo sapiens genes: STAT5A, STAT5B, STAT1, STAT3

Caption: The Janus kinase (JAK)–signal transducer and activator of transcription (STAT) signaling pathway initiated by the activated growth hormone receptor. Activated JAK2 phosphorylates tyrosines on the intracellular domain of the receptor. Inactive-STAT5 dimers bind these phosphorylated tyrosine residues on the receptor, and the STAT5 is subsequently phosphorylated by JAK2 forming different active-STAT5 dimers that are translocated to the nucleus, bind DNA, and act as transcription factors. STAT1 and STAT3 are phosphorylated and activated by JAK2. Active STAT1 and STAT3 form homodimers or heterodimers, are translocated to the nucleus, bind DNA, and act as transcription factors.
Paper: The Growth Hormone Receptor: Mechanism of Receptor Activation, Cell Signaling, and Physiological Aspects. Farhad Dehkhoda, et al. Front Endocrinol (Lausanne). 2018;9:35. PMC5816795, F3
Pathway figure: JAK-STAT signaling pathway initiated by growth hormone receptor
